Text mining of the figure suggests these Homo sapiens genes: HBB, ELANE, MICE, AFP, MYH4

Caption: Network analysis of BAL proteome changes under baseline conditions. Changes in levels of expression between WT and SP-A-/- mice under baseline conditions and at 4 hr after infection (Figure 4) were analyzed using the Ingenuity Pathway program focusing on pathways related to lung disease (shown as Function (Fx) in olive green squares). Proteins undergoing significant changes are indicated in bold. Changing proteins that were not included in the pathway are shown in the inset in the lower right corner. The relationship between symbol color and relative levels of expression is shown in the upper left corner. Unshaded proteins in the pathway were not identified in our gels. The proteins included in the analysis and the Ingenuity abbreviation are listed below (see also Table 1): Cytosolic malate dehydrogenase: MDH1; Ferritin light chain 1: FTL; Gamma-actin: ACTG1; Gelsolin: GSN; Glutathione S-transferase, alpha 3: GSTA3; Glutathione S-transferase, alpha 4: GSTA4; Glutathione S-transferase, mu 1: GSTM5; Glutathione S-transferase, omega 1: GSTO1; Glutathione S-transferase, Ya chain (GST class-alpha): GSTA5; Haptoglobin: HP; Hemoglobin subunit alpha: HBA2; Isocitrate dehydrogenase: IDH1; Keratin complex 1, acidic, gene 10: KRT10; Kpnb1 protein b: KPNB1; Lactate dehydrogenase 2, B chain: LDHB; Lysozyme 2:; LYZ; Murinoglobulin-1 precursor: MUG1; Myosin heavy chain IIB: MYH4; Peroxiredoxin 1: PRDX1; Peroxiredoxin 6: PRDX6; Pregnancy zone protein: PZP; Prothrombin precursor: F2; Pulmonary surfactant associated protein A precursor: SFTPA1; Rho GDP dissociation inhibitor (GDI) alpha: ARHGDIA; SEC14-like 3: SEC14L3; Selenium binding protein 1: SELENBP1; Toll-like receptor 13 precursor: TLR13; Transferrin: TF; Tyrosine-3-monooxygenase/tryptophan 5-monooxygenase activation protein, Epsilon polypeptide: YWHAE
Paper: Differences in the BAL proteome after Klebsiella pneumoniae infection in wild type and SP-A-/- mice. Mehboob Ali, et al. Proteome Sci. 2010;8:34-34. PMC2911411, F3
Pathway figure: Network analysis of BAL proteome changes under baseline conditions
